N-Acetyl-L-phenylalanine (cpd02218) in ModelSEED biochemistry

formula C11H12NO3, charge -1, mass 206.0; SMILES CC(=O)N[C@@H](Cc1ccccc1)C(=O)[O-]; InChIKey CBQJSKKFNMDLON-JTQLQIEISA-M

Synonyms: (2S)-2-acetamido-3-phenylpropanoate; N-acetyl-L-phenylalaninate

KEGG C03519; MetaCyc CPD-439; ChEBI 57702

Formed in:
- Acetyl-CoA + L-Phenylalanine <=> CoA + H+ + N-Acetyl-L-phenylalanine (rxn00492, EC 2.3.1.53)
- N-Acetyl-D-phenylalanine <=> N-Acetyl-L-phenylalanine (rxn55326)
Consumed in:
- H2O + N-Acetyl-L-phenylalanine <=> Acetate + L-Phenylalanine (rxn53652)